TRNA modification in Shigella flexneri

Class: tRNA modification

Member: tRNA-cytidine(32) 2-sulfurtransferase, gene ttcA (SF1825), UniProt Q83KS7, EC 2.8.1.-
  cytidine(32) in tRNA + S-sulfanyl-L-cysteinyl-[cysteine desulfurase] + AH2 + ATP => 2-thiocytidine(32) in tRNA + L-cysteinyl-[cysteine desulfurase] + A + AMP + diphosphate + H(+) [RHEA:57048]
  Cofactors: Mg(2+), [4Fe-4S] cluster
  Location: Cytoplasm
  Function: Catalyzes the ATP-dependent 2-thiolation of cytidine in position 32 of tRNA, to form 2-thiocytidine (s(2)C32). The sulfur atoms are provided by the cysteine/cysteine desulfurase (IscS) system.
  Evidence for the pathway: by sequence model
Member: Sulfur carrier protein TusA, gene tusA (SF3488), UniProt P0A893
  Location: Cytoplasm
  Function: Sulfur carrier protein involved in sulfur trafficking in the cell. Part of a sulfur-relay system required for 2-thiolation during synthesis of 2-thiouridine of the modified wobble base 5-methylaminomethyl-2-thiouridine (mnm(5)s(2)U) in tRNA. Interacts with IscS and stimulates its cysteine desulfurase activity. Accepts an activated sulfur from IscS, which is then transferred to TusD, and thus determines the direction of sulfur flow from IscS to 2-thiouridine formation. Also appears to be involved in sulfur transfer for the biosynthesis of molybdopterin.
  Evidence for the pathway: by sequence model
